2,5-dichlorotoluene dihydrodiol (cpd22852) in ModelSEED biochemistry

formula C7H8Cl2O2, charge 0, mass 194.0; SMILES CC1=C(Cl)[C@H](O)[C@H](O)C(Cl)=C1; InChIKey GZBQSTOJPZXQTH-RQJHMYQMSA-N

Synonyms: (1R,2S)-3,6-dichloro-4-methylcyclohexa-3,5-diene-1,2-diol; 3,6-dichloro-4-methyl-cis-1,2-dihydro-1,2-dihydroxycyclohexa-3,5-diene

MetaCyc CPD-10857

Formed in:
- NADH + O2 + H+ + 2,5-dichlorotoluene => NAD + 2,5-dichlorotoluene dihydrodiol (rxn20849)
Consumed in:
- NAD + 2,5-dichlorotoluene dihydrodiol => NADH + H+ + 3,6-dichloro-4-methylcatechol (rxn20852)